Organism: Homo sapiens

Receptors in cell-cell communication lists:
- CNGA1+[this ligand]: listed by Cellinker (via LIANA)
- CNGA2+[this ligand]: listed by Cellinker (via LIANA)

Ligand: CNGB1
Protein name: Cyclic nucleotide-gated channel beta-1